ribonucleoside-triphosphate reductase (class III) (EC 1.17.4.2): catalytic mechanism

Ribonucleotide reductases (RNRs) catalyse the reductive synthesis of deoxyribonucleotides from their corresponding ribonucleotides. Providing the precursors necessary for DNA synthesis. This is a class III (anaerobic) RNR. The mechanism of the enzyme involves a glycine-centred radical (which is formed by the radical SAM superfamily protein NrdG). Class III RNRs, found in strict or facultative anaerobic bacteria, bacteriophage, and archaea, use an FeS cluster and S-adenosylmethionine to generate a glycyl radical. The class III enzyme from phage T4 consists of two subunits, the larger of which contains the active and allosteric sites. The protein binds a zinc ion in a position remote from the active site which has been shown to be critical for function. It is thought that this metal ion is responsible for protecting the enzyme from loss of its ground state radical.
Reference protein: Anaerobic ribonucleoside-triphosphate reductase, nrdD (P07071) of Enterobacteria phage T4 (Bacteriophage T4)
Reaction: 2'-deoxyribonucleoside 5'-triphosphate(4-) (CHEBI:61560) + water (CHEBI:15377) + formate (CHEBI:15740) => 3 hydron (CHEBI:15378) + nucleoside triphosphate(4-) (CHEBI:61557) + carbon dioxide (CHEBI:16526)

Catalytic residues:
- Cys290 (Cys290 in PDB 1h7a chain A, CATH 3.20.70.20): hydrogen radical relay
- Asn311 (Asn311 in PDB 1h7a chain A, CATH 3.20.70.20): electrostatic stabiliser
- Glu446 (Glu446 in PDB 1h7a chain A, CATH 3.20.70.20): electrostatic stabiliser
- Gly580 (Ala580 in PDB 1h7a chain A, CATH 3.20.70.20): hydrogen radical relay
- Cys79 (Cys79 in PDB 1h7a chain A, CATH 3.20.70.20): hydrogen radical relay
- Met288 (Met288 in PDB 1h7a chain A, CATH 3.20.70.20): radical stabiliser
- Ser292 (Ser292 in PDB 1h7a chain A, CATH 3.20.70.20): electrostatic stabiliser
- Asn78 (Asn78 in PDB 1h7a chain A, CATH 3.20.70.20): activator, electrostatic stabiliser
- Tyr441 (Tyr441 in PDB 1h7a chain A, CATH 3.20.70.20): electrostatic stabiliser

Mechanism proposal 1 (rating 3 of 3): Upon substrate binding, the radical is transferred from G580 to the substrate via a first cysteine residue (C290) to yield a substrate radical, which is then reduced by formate via another essential active-site cysteine residue (C79) to give a deoxyribonucleotide radical. The latter is finally reduced to the deoxyribonucleotide product with concomitant recycling of the glycyl radical.
Step 1. 
References: doi:10.1016/s0079-6603(02)72068-0; Two Active Site Asparagines Are Essential for the Reaction Mechanism of the Class III Anaerobic Ribonucleotide Reductase from Bacteriophage T4 (PMID:11526118); doi:10.1021/jp0107614; doi:10.1126/science.283.5407.1499; Protein Radicals in Enzyme Catalysis (PMID:11848913); The Zn center of the anaerobic ribonucleotide reductase from E. coli (PMID:19381696); Formate is the hydrogen donor for the anaerobic ribonucleotide reductase from Escherichia coli. (PMID:7568012); A Chemically Competent Thiosulfuranyl Radical on theEscherichia coliClass III Ribonucleotide Reductase (PMID:24827372); doi:10.1021/jp035280u
